MNXR158592: HMR 2737

Reaction: (R)-carnitine (MNXM1105737) [side 1] + 13Z,16Z,19Z-Docosatrienoylcarnitine (MNXM744527) [side 2] = (R)-carnitine (MNXM1105737) [side 2] + 13Z,16Z,19Z-Docosatrienoylcarnitine (MNXM744527) [side 1]
Mass and charge balanced. Transport between compartments.
Compounds:
- (R)-carnitine (MNXM1105737; chebi:16347), C7H15NO3, charge 0, SMILES C[N+](C)(C)C[C@H](O)CC(=O)[O-]
- 13Z,16Z,19Z-Docosatrienoylcarnitine (MNXM744527; biggM:M00342), C29H51NO4, charge 0, SMILES CC/C=C\C/C=C\C/C=C\CCCCCCCCCCCC(=O)OC(CC(=O)[O-])C[N+](C)(C)C

The same reaction in each source database:
- BiGG HMR_2737 (HMR 2737): L-Carnitine [cytosol] + 13Z,16Z,19Z-Docosatrienoylcarnitine [mitochondrion] = L-Carnitine [mitochondrion] + 13Z,16Z,19Z-Docosatrienoylcarnitine [cytosol]
